# NAIDOO_LATE-WILT_INFECTED-RALSTONIA-SOLANACEARUM-BCCF401_UP

Organism: Arabidopsis thaliana
Source: PlantGSEA

Up-differentially expressed at the  late wilt stage in Arabidopsis thaliana Col 5 plants infected with Ralstonia solanacearum BCCF401 (Table S1 PubmedID:NA)

Ralstonia solanacearum, the causal agent of bacterial wilt, has been reported from Eucalyptus plantations in at least three countries in Africa. The lack of genomics resources in Eucalyptus species led us to develop and study a pathosystem between a previously characterized South African isolate and the model plant Arabidopsis thaliana. Ralstonia solanacearum BCCF401 isolated from a Eucalyptus grandis ¡Á Eucalyptus camaldulensis hybrid was shown to cause disease on A. thaliana ecotype Col-5. Arabidopsis genomics tools were exploited to investigate gene expression changes during wilt disease development, and thereby develop hypotheses that can be tested in Eucalyptus once genomics resources are available. Transcriptome analysis using 5000 A. thaliana ESTs was performed and revealed 141 genes that were differentially regulated by R. solanacearum infection (at a significance threshold of p < 0.03; Bonferroni corrected). A software tool ¡®Rank Correlation Comparer¡¯ was developed to compare expression profiles with Arabidopsis Affymetrix NASCArray data. High correlations were observed between the response of Arabidopsis plants to both Eucalyptus (BCCF401) and tomato (GMI1000) isolates of R. solanacearum, as well as to Pseudomonas syringae, Botrytis cinerea and treatment with abscisic acid. Basal defence responses in Col-5 in response to R. solanacearum were investigated by comparing the expression data following R. solanacearum infection to data after treatment with the Pathogen Associated Molecular Patterns (PAMP) flg22 and lipopolysaccharide, and the Type Three Secretion System deficient Pseudomonas syringae pv. tomato hrp? mutant. A subset of the genes which were induced by PAMPs were repressed by R. solanacearum infection, and vice versa, suggesting that these genes may be repressed or induced, respectively, by specific R. solanacearum effectors. We hypothesize that these genes represent targets of R. solanacearum effectors. The pending release of the Eucalyptus genome sequence will enable orthologues to be identified and these hypotheses to be tested in Eucalyptus trees

Genes (74):
- AT5G23750 (Remorin family protein)
- AT4G16260 (Glycosyl hydrolase superfamily protein)
- PPH (pheophytinase)
- DIN4 (Transketolase family protein)
- SFP1 (Major facilitator superfamily protein)
- CER1 (Fatty acid hydroxylase superfamily)
- CYP91A2 (cytochrome P450, family 91, subfamily A, polypeptide 2)
- RD19 (Papain family cysteine protease)
- CSY2 (citrate synthase 2)
- LSH5 (LIGHT-DEPENDENT SHORT HYPOCOTYLS-like protein (DUF640))
- AT2G38710 (AMMECR1 family)
- AT1G75170 (Sec14p-like phosphatidylinositol transfer family protein)
- HCHIB (basic chitinase)
- AT4G19920 (Toll-Interleukin-Resistance (TIR) domain family protein)
- LTP3 (lipid transfer protein 3)
- PKT3 (peroxisomal 3-ketoacyl-CoA thiolase 3)
- SDH1-1 (succinate dehydrogenase 1-1)
- NAC019 (NAC domain containing protein 19)
- AT2G28200 (C2H2-type zinc finger family protein)
- ML2 (MEI2-like 2)
- AT3G28550 (Proline-rich extensin-like family protein)
- COR47 (cold-regulated 47)
- BXL1 (beta-xylosidase 1)
- At17.1 (plastid movement impaired protein)
- AT5G42250 (Zinc-binding alcohol dehydrogenase family protein)
- OSM34 (osmotin 34)
- PPDK (pyruvate orthophosphate dikinase)
- AT3G50370 (uncharacterized protein)
- NYC1 (NAD(P)-binding Rossmann-fold superfamily protein)
- COR413-PM1 (cold regulated 413 plasma membrane 1)
- DOX1 (Peroxidase superfamily protein)
- HGO (homogentisate 1,2-dioxygenase)
- AT4G34180 (Cyclase family protein)
- ACD1 (Pheophorbide a oxygenase family protein with Rieske 2Fe-2S domain-containing protein)
- SS2 (strictosidine synthase 2)
- TSPO (TSPO(outer membrane tryptophan-rich sensory protein)-like protein)
- LTI78 (low-temperature-responsive protein 78 (LTI78) / desiccation-responsive protein 29A (RD29A))
- AGP2 (arabinogalactan protein 2)
- ELIP1 (Chlorophyll A-B binding family protein)
- BRU6 (Auxin-responsive GH3 family protein)
- P5CS2 (delta 1-pyrroline-5-carboxylate synthase 2)
- PDS1 (4-hydroxyphenylpyruvate dioxygenase)
- CYP89A9 (cytochrome P450, family 87, subfamily A, polypeptide 9)
- AT3G48880 (RNI-like superfamily protein)
- PR4 (pathogenesis-related 4)
- AT1G17620 (Late embryogenesis abundant (LEA) hydroxyproline-rich glycoprotein family)
- CYP710A1 (cytochrome P450, family 710, subfamily A, polypeptide 1)
- AT1G60200 (splicing factor PWI domain-containing protein / RNA recognition motif (RRM)-containing protein)
- STR18 (sulfurtransferase 18)
- AT5G60580 (RING/U-box superfamily protein)
- AT3G26100 (Regulator of chromosome condensation (RCC1) family protein)
- AT3G45310 (Cysteine proteinases superfamily protein)
- AT3G11780 (MD-2-related lipid recognition domain-containing protein / ML domain-containing protein)
- DELTA-OAT (ornithine-delta-aminotransferase)
- LEA4-5 (Late Embryogenesis Abundant 4-5)
- LBD41 (LOB domain-containing protein 41)
- NRT1.5 (nitrate transporter 1.5)
- RD21B (Granulin repeat cysteine protease family protein)
- ASP3 (aspartate aminotransferase 3)
- TPR7 (Tetratricopeptide repeat (TPR)-like superfamily protein)
- TAT7 (Tyrosine transaminase family protein)
- AT3G17780 (B-cell receptor-associated-like protein)
- ASD1 (alpha-L-arabinofuranosidase 1)
- AT1G31130 (polyadenylate-binding protein 1-B-binding protein)
- STP1 (sugar transporter 1)
- SIP2 (seed imbibition 2)
- AT1G78890 (uncharacterized protein)
- RAP2.6 (uncharacterized protein)
- AT5G45350 (proline-rich family protein)
- MCCA (methylcrotonyl-CoA carboxylase alpha chain)
- AT1G03220 (Eukaryotic aspartyl protease family protein)
- SIS (E3 ubiquitin-protein ligase RLIM-like protein)
- HAB1 (HYPERSENSITIVE TO ABA1)
- SAG21 (senescence-associated gene 21)

Authors: Liming Lai and Xijin Ge
Collection: Literature
